CMP-legionaminate biosynthesis I

Source: MetaCyc pathway diagram

Identifier: PWY-6749

Processes:
1. F6P + gln => glu + D-glucosamine 6-phosphate
   catalysed by: glutamine:fructose-6-phosphate amidotransferase (inhibited by 4,4'-dithiodipyridine, 6-diazo-5-oxonorleucine, 5,5'-dithio-bis-2-nitrobenzoate, UDP-N-acetyl-α-D-glucosamine); glucosamine-6-phosphate synthase (inhibited by UDP-N-acetyl-α-D-glucosamine); D-glucosamine-6-phosphate synthase (PtmF, PtmA); GlmS (inhibited by N-3-fumaroyl-L-2,3-diaminopropanoate, 2-deoxy-2-amino glucitol-6-phosphate, PLP, N3-(4-methoxyfumaroyl)-L-2,3-diaminopropanoate, N-iodoacetylglucosamine 6-phosphate, 6-diazo-5-oxonorleucine, glu, diethylpyrocarbonate, L-glutamate-5-semialdehyde, glutarate semialdehyde, iodoacetamide); glucosamine:fructose-6-phosphate aminotransferase; glutamine:fructose-6-phosphate amidotransferase I (inhibited by dTMP, UDP-N-acetyl-D-galactosamine, N-acetyl-D-glucosamine 6-phosphate, GMP, UDP-N-acetyl-α-D-glucosamine, D-glucosamine 6-phosphate, CMP, UMP, AMP); glucosamine-fructose-6-phosphate aminotransferase (inhibited by UDP-N-acetyl-α-D-glucosamine)
2. D-glucosamine 6-phosphate <=> D-glucosamine 1-phosphate
   catalysed by: GlmM; PgmL
3. GTP + H+ + D-glucosamine 1-phosphate => GDP-D-glucosamine + diphosphate
   catalysed by: PtmE
4. GDP-D-glucosamine + acetyl-CoA => H+ + coenzyme A + GDP-N-acetyl-D-glucosamine
   catalysed by: GlmU
5. GDP-N-acetyl-D-glucosamine => GDP-2-acetamido-2,6-dideoxy-α-D-xylo-hexos-4-ulose + H2O
   catalysed by: LegB
6. glu + GDP-2-acetamido-2,6-dideoxy-α-D-xylo-hexos-4-ulose => GDP-4-amino-4,6-dideoxy-α-D-N-acetylglucosamine + 2-oxoglutarate
   catalysed by: LegC
7. GDP-4-amino-4,6-dideoxy-α-D-N-acetylglucosamine + acetyl-CoA => GDP-2,4-diacetamido-2,4,6-trideoxy-α-D-glucopyranose + H+ + coenzyme A
   catalysed by: LegH
8. GDP-2,4-diacetamido-2,4,6-trideoxy-α-D-glucopyranose + H2O => H+ + 2,4-diacetamido-2,4,6-trideoxy-α-D-mannopyranose + GDP
   catalysed by: LegG
9. H2O + phosphoenolpyruvate + 2,4-diacetamido-2,4,6-trideoxy-α-D-mannopyranose => phosphate + 5,7-diacetamido-3,5,7,9-tetradeoxy-D-glycero-D-galacto-nonulopyranosonate
   catalysed by: LegI; NeuB
10. 5,7-diacetamido-3,5,7,9-tetradeoxy-D-glycero-D-galacto-nonulopyranosonate + CTP => CMP-N,N'-diacetyllegionaminate + diphosphate
   catalysed by: NeuA; LegF
